RutR regulon
Agrobacterium tumefaciens str. C58 (Cereon), RegPrecise 3

Biological process: Pyrimidine utilization
Effector: Uracil
Regulator family: TetR
Regulator locus tag: Atu2384
Regulog: RutR - Rhizobiales
Regulator type: Transcription factor
Regulation mode: repressor
Size: 23 genes in 5 operons
Method: comparative genomics reconstruction; positions are relative to the first gene's start codon

Regulated operons:
Operon pntD-pntA-pntB-pntC-cdd-deoD-deoC-deoA
  Site: GTTTTTCCACCGGGTCAAAA at -164 (score 4.7)
  pntD (Atu0126): Predicted nucleoside ABC transporter, substrate-binding protein
  pntA (Atu0127): Predicted nucleoside ABC transporter, ATP-binding protein
  pntB (Atu0128): Predicted nucleoside ABC transporter, permease protein 1
  pntC (Atu0129): Predicted nucleoside ABC transporter, permease protein 2
  cdd (Atu0130): Cytidine deaminase (EC 3.5.4.5)
  deoD (Atu0131): Purine nucleoside phosphorylase (EC 2.4.2.1)
  deoC (Atu0132): Deoxyribose-phosphate aldolase (EC 4.1.2.4)
  deoA (Atu0133): Thymidine phosphorylase (EC 2.4.2.4)
Operon rutR
  Site: AATTGACCGGCTGGTAAACA at -153 (score 5.4)
  rutR (Atu2384): Transcriptional regulator RutR of pyrimidine catabolism, TetR family
Operon rutA-rutB-rutC-rutD-rutE-rutF
  Sites: TTTTTACCAAATGATAAAAA at -157 (score 5.9); TTTTATCCATTTGATAAAAT at -101 (score 5.2)
  rutA (Atu2500): Pyrimidine oxygenase
  rutB (Atu2499): Peroxyureidoacrylate / ureidoacrylate amido hydrolase
  rutC (Atu2498): Aminoacrylate peracid reductase
  rutD (Atu2497): Aminoacrylate hydrolase
  rutE (Atu2496): 3-hydroxy propionic acid dehydrogenase
  rutF (Atu2495): Flavin reductase
Operon hpt
  Site: TTTTTACTGAAAGGTAAAAT at -46 (score 5.1)
  hpt (Atu3604): Hypoxanthine-guanine phosphoribosyltransferase (EC 2.4.2.8)
Operon pydC-pydB-Atu2387-pytA-pytB-pytC-pytD
  Site: TGTTTACCAGCCGGTCAATT at -145 (score 5.2)
  pydC (Atu2385): Beta-ureidopropionase (EC 3.5.1.6)
  pydB (Atu2386): Dihydropyrimidinase (EC 3.5.2.2)
  Atu2387: NTP pyrophosphohydrolase, MutT family
  pytA (Atu2388): Pyrimidine ABC transporter ATP-binding protein
  pytB (Atu2389): Pyrimidine ABC transporter, permease protein 1
  pytC (Atu2390): Pyrimidine ABC transporter, permease protein 2
  pytD (Atu2391): Pyrimidine ABC transporter, substrate-binding protein
